SpyM51498 regulon
Streptococcus pyogenes str. Manfredo, Abasy Atlas

Targets (27):
- SpyM51420, hypothetical protein
- nrdI (SpyM51513), ribonucleotide reductase stimulatory protein
- SpyM51419, S-adenosylmethionine synthetase
- SpyM50317, hypothetical protein
- SpyM50316, putative iron transport-associated protein
- SpyM51415, UDP-glucose 6-dehydrogenase
- SpyM51417, glycosyltransferase
- SpyM51416, hypothetical protein
- SpyM51514, ribonucleotide-diphosphate reductase subunit beta
- SpyM51418, hypothetical protein
- SpyM50319, putative iron/heme permease
- SpyM50318, putative transport system extracellular binding lipoprotein
- SpyM51512, ribonucleotide-diphosphate reductase subunit alpha
- SpyM51498, metal-dependent transcriptional regulator
- SpyM51421, hypothetical protein
- pyrF (SpyM51105), orotidine 5'-phosphate decarboxylase
- pyrE (SpyM51104), orotate phosphoribosyltransferase
- SpyM51495, metal cation ABC transporter membrane protein
- SpyM51496, metal cation ABC transporter ATP-binding protein
- aroE.2, shikimate 5-dehydrogenase
- SpyM50324, hypothetical protein
- SpyM50325, ABC transporter ATP-binding protein
- SpyM51422, hypothetical protein
- SpyM50320, ABC transporter ATP-binding protein
- SpyM50321, ABC transporter ATP-binding protein
- SpyM50322, ABC transporter ATP-binding protein
- SpyM50323, hypothetical protein
